UPS3 (SGD:S000002593)
Organism: Saccharomyces cerevisiae S288C
Type: Gene Ontology causal activity model

Annotated activities:
- UPS3 has no recorded molecular function [GO_REF:0000015]
- UPS3 acts in mitochondrion organization [PMID 19506038]
Other statements:
- UPS3 (located in mitochondrial intermembrane space) [PMID 19506038]
- UPS3 (located in mitochondrion) [PMID 14562095]